Berberine
Danio rerio, Comparative Toxicogenomics Database, MeSH D001599

Berberine results in decreased expression of mRNA:
- hif1ab, kdrl, nos2a, nos2b, nrp1a, vegfaa (PMID 37615217)

Effects on cell and tissue processes:
- Berberine results in increased hatching, in Embryo, Nonmammalian (PMID 37615217)
